MNXR191193: RE3335

Reaction: 6,7-dihydro-5-oxo-12-epi-LTB4 (MNXM1107223) + ATP (MNXM3) + CoA (MNXM727276) = diphosphate (MNXM11) + 5-oxo-12(R)-hydroxy-eicosa-8E,10E,14Z-trienoyl-CoA (MNXM162805) + H(+) (MNXM1) + AMP (MNXM728294)
Mass and charge balanced.
Compounds:
- 6,7-dihydro-5-oxo-12-epi-LTB4 (MNXM1107223; chebi:175293), C20H32O4, charge 0, SMILES CCCCC/C=C\C[C@@H](O)/C=C/C=C/CCC(=O)CCCC(=O)O
- ATP (MNXM3; chebi:30616), C10H12N5O13P3, charge -4, SMILES NC1=NC=NC2=C1N=CN2[C@@H]1O[C@H](COP(=O)([O-])OP(=O)([O-])OP(=O)([O-])[O-])[C@@H](O)[C@H]1O
- CoA (MNXM727276; chebi:57287), C21H32N7O16P3S, charge -4, SMILES CC(C)(COP(=O)([O-])OP(=O)([O-])OC[C@H]1O[C@@H](N2C=NC3=C2N=CN=C3N)[C@H](O)[C@@H]1OP(=O)([O-])[O-])[C@@H](O)C(=O)NCCC(=O)NCCS
- diphosphate (MNXM11; chebi:33019), HO7P2, charge -3, SMILES [H]OP(=O)([O-])OP(=O)([O-])[O-]
- 5-oxo-12(R)-hydroxy-eicosa-8E,10E,14Z-trienoyl-CoA (MNXM162805; biggM:CE5348), C41H62N7O19P3S, charge -4, SMILES CCCCC/C=C\CC(O)/C=C/C=C/CCC(=O)CCCC(=O)SCCNC(=O)CCNC(=O)C(O)C(C)(C)COP(=O)([O-])OP(=O)([O-])OCC1O[C@H](N2C=NC3=C2N=CN=C3N)C(O)C1OP(=O)([O-])[O-]
- H(+) (MNXM1; mnx:PROTON), H, charge 1, SMILES [H+]
- AMP (MNXM728294; chebi:456215), C10H12N5O7P, charge -2, SMILES NC1=NC=NC2=C1N=CN2[C@@H]1O[C@H](COP(=O)([O-])[O-])[C@@H](O)[C@H]1O

The same reaction in each source database:
- BiGG RE3335M (RE3335): AMP C10H12N5O7P + Diphosphate + 5-oxo-12(R)-hydroxy-eicosa-8E,10E,14Z-trienoyl-CoA = ATP C10H12N5O13P3 + Coenzyme A + 6,7-dihydro-5-oxo-12-epi-leukotriene B
- BiGG RE3335R (RE3335): AMP C10H12N5O7P + Diphosphate + 5-oxo-12(R)-hydroxy-eicosa-8E,10E,14Z-trienoyl-CoA = Coenzyme A + ATP C10H12N5O13P3 + 6,7-dihydro-5-oxo-12-epi-leukotriene B
- BiGG RE3335X (RE3335): AMP C10H12N5O7P + Diphosphate + 5-oxo-12(R)-hydroxy-eicosa-8E,10E,14Z-trienoyl-CoA = ATP C10H12N5O13P3 + Coenzyme A + 6,7-dihydro-5-oxo-12-epi-leukotriene B
